Curated chemical-gene interactions, Comparative Toxicogenomics Database
Organism: Mus musculus

The compound affects the secretion of protein:
- Gpx5 (PMID 9110319)

Compound: Testicular Hormones (MeSH D013735)
